GNAT1 (guanine nucleotide binding protein (G protein), alpha transducing activity polypeptide 1)
Signalling relations curated in SPIKE. Organism: Homo sapiens.

Member of: G-alpha (I) (family); GNA (family)